Pathway figure: TGFB induces Smad2 Phosphorylation, ARE Induction, and Trophoblast Differentiation Diagrammatic representation of the TGFB signaling pathway in SM10 growth inhibition and trophoblast differentiation
Paper: TGF-β induces Smad2 Phosphorylation, ARE Induction, and Trophoblast Differentiation. Renee E. Albers, et al. Int J Stem Cells. 2018;11(1):111-120. PMC5984065, F5
Automatic matches of the figure's words to Homo sapiens gene names (unchecked): SMAD3, SMAD2, SMAD4, SMAD7

Caption: TGF-β induces Smad2 Phosphorylation, ARE Induction, and Trophoblast Differentiation Diagrammatic representation of the TGF-β signaling pathway in SM10 growth inhibition and trophoblast differentiation. The ligand, TGF-β, binds to cognate receptors and triggers activation via the TGF-β Type I receptor (ALK-5) to induce the phosphorylation of Smad2. Phospho-Smad2, via classically presumptive Smad 4 binding, triggers the transactivation of ARE response elements in target genes that inhibit cell growth and promote labyrinthine trophoblast differentiation. Smad 7 acts as a classical negative feedback inhibitor for the TGF-β signaling pathway.
